L-leucine biosynthesis in Bacillus cereus (strain AH820)

Class: Amino-acid biosynthesis

Sub-pathway: L-leucine from 3-methyl-2-oxobutanoate
Step 1 of 4: 2-isopropylmalate synthase, gene leuA (BCAH820_1491), UniProt B7JFY5, EC 2.3.3.13
  3-methyl-2-oxobutanoate + acetyl-CoA + H2O = (2S)-2-isopropylmalate + CoA + H(+) [RHEA:21524]
  Cofactors: Mn(2+)
  Location: Cytoplasm
  Evidence for the pathway: by sequence model
Step 2 of 4: 3-isopropylmalate dehydratase large subunit, gene leuC (BCAH820_1493), UniProt B7JFY7, EC 4.2.1.33
  (2R,3S)-3-isopropylmalate = (2S)-2-isopropylmalate [RHEA:32287]
  Cofactors: [4Fe-4S] cluster
  Function: Catalyzes the isomerization between 2-isopropylmalate and 3-isopropylmalate, via the formation of 2-isopropylmaleate.
  Evidence for the pathway: by sequence model
Step 2 of 4: 3-isopropylmalate dehydratase small subunit, gene leuD (BCAH820_1494), UniProt B7JFY8, EC 4.2.1.33
  (2R,3S)-3-isopropylmalate = (2S)-2-isopropylmalate [RHEA:32287]
  Evidence for the pathway: by sequence model
